Organism: Homo sapiens
Source: miRTarBase
Content: experimentally tested microRNA to target interactions; genes are those of the organism named

Repressed targets with strong evidence (1):
- JAK3 (Janus kinase 3): Luciferase reporter assay, Western blotting, qRT-PCR (site GGCAUGAGACUCUCACCUUCC); PMID 35663314

microRNA: chi-miR-493-3p
